Csnk2a1 (MGI:MGI:88543)
GO-CAM causal activity model. Organism: Mus musculus.

Annotated activities:
- Csnk2a1 has beta-catenin binding [PMID 12432063]
- Csnk2a1 has kinase activity [PMID 15284227]
- Csnk2a1 acts causally upstream of or within protein autophosphorylation [PMID 18191828]
- Csnk2a1 acts causally upstream of or within protein phosphorylation [PMID 15284227]
- Csnk2a1 has protein binding; input Gsk3b [PMID 12432063]
- Csnk2a1 has protein binding; input Csnk2b [PMID 15284227]
- Csnk2a1 has protein binding; input Dusp6 [PMID 15284227]
- Csnk2a1 has protein phosphatase regulator activity [PMID 15284227]
- Csnk2a1 has protein serine/threonine kinase activity; part of peptidyl-serine phosphorylation (input Tti1; input Telo2) [PMID 24657168]
- Csnk2a1 has protein serine/threonine kinase activity [GO_REF:0000008]
Other statements:
- Csnk2a1 (part of protein kinase CK2 complex) [PMID 12432063]